Caption: HIF-1 mediates reprogramming of the glucose metabolic pathway from mitochondrial oxidative phosphorylation to glycolysis. UCHL1 causes radioresistance by inducing HIF-1-mediated reprogramming and a resulting increase in the intracellular level of GSH in a PPP-dependent manner.
Paper: Tumor microenvironment and radioresistance. Tatsuya Suwa, et al. Exp Mol Med. 2021 Jun;53(6):1029-1035. PMC8257724, F2
Pathway figure: Radioresistance of cells induced by UCHL1-HIF-1 pathway-dependent reprogramming of the carbohydrate metabolic pathway
